# S-adenosyl-L-methionine:demethylspheroidene O-methyltransferase
KEGG reaction R07521

## Equation
3,4-Dehydrorhodopin + S-Adenosyl-L-methionine <=> Anhydrorhodovibrin + S-Adenosyl-L-homocysteine

## Compounds
- S-Adenosyl-L-methionine (C00019, C15H22N6O5S)
- S-Adenosyl-L-homocysteine (C00021, C14H20N6O5S)
- 3,4-Dehydrorhodopin (C15874, C40H56O)
- Anhydrorhodovibrin (C15877, C41H58O)

## Substrate-product pairs
- S-Adenosyl-L-methionine / S-Adenosyl-L-homocysteine (RC00003)
- 3,4-Dehydrorhodopin / Anhydrorhodovibrin (RC02082)

## Pathways
- Carotenoid biosynthesis (map00906)
- Metabolic pathways (map01100)
- Biosynthesis of secondary metabolites (map01110)

## Modules
- Spirilloxanthin biosynthesis, bacteria, lycopene => spirilloxanthin (M01039)

## Enzymes
- demethylspheroidene O-methyltransferase (EC 2.1.1.210)

## Orthologs
- demethylspheroidene O-methyltransferase (crtF, K09846)

## Comment
- hydroxyneurosporene methyltransferase(crtF)
